PHO85 cyclin-8/10
KEGG ortholog K24114
Symbol: PCL8_10

[Genes in model organisms]
* Saccharomyces cerevisiae (budding yeast): PCL10, PCL8
